Text mining of the figure suggests these Homo sapiens genes: KEAP1, NQO1, SRC

Caption: The studies are for the endogenous production of H2O2. H2O2 produced by Nox2 can activate Src kinases [] and cause inactivation of PTP1B through glutathionylation []. Together the activation of a Src kinase and inactivation of PTP1B cause ERK activation []. H2O2 produced by Nox2 is also used to oxidize thioredoxin, which allows activation of the ASK1 to JNK pathway. Stimulation of Nox2 also leads to H2O2-dependent NF-κB activation []. H2O2 produced by redox cycling of quinones activates Nrf2 and Phase 2 gene expression []. Silica activates Nox2 generation of H2O2 that is then used in the Fenton reaction to initiate localized lipid peroxidation that results in lipid raft disruption, activation of PC-PLC, and NF-κB-dependent cytokine production.
Paper: Redox signaling: an evolution from free radicals to aging. Henry Jay Forman. Free Radic Biol Med. ;97:398-407. PMC4996735, Figure 1
Pathway figure: Redox signaling: an evolution from free radicals to aging
